MNXR167942: reaction in the MetaNetX namespace

Reaction: (9Z)-octadecenoate + H(+) + 1-(9Z-octadecenoyl)-sn-glycero-3-phospho-(1'-sn-glycerol) = 1,2-di-(9Z-octadecenoyl)-sn-glycero-3-phospho-(1'-sn-glycerol) + H2O
Mass and charge balanced.
Compounds:
- (9Z)-octadecenoate (MNXM1364393; chebi:30823), C18H33O2, charge -1, SMILES CCCCCCCC/C=C\CCCCCCCC(=O)[O-]
- H(+) (MNXM1; mnx:PROTON), H, charge 1, SMILES [H+]
- 1-(9Z-octadecenoyl)-sn-glycero-3-phospho-(1'-sn-glycerol) (MNXM739930; chebi:72828), C24H46O9P, charge -1, SMILES CCCCCCCC/C=C\CCCCCCCC(=O)OC[C@@H](O)COP(=O)([O-])OC[C@@H](O)CO
- 1,2-di-(9Z-octadecenoyl)-sn-glycero-3-phospho-(1'-sn-glycerol) (MNXM73867; chebi:75163), C42H78O10P, charge -1, SMILES CCCCCCCC/C=C\CCCCCCCC(=O)OC[C@H](COP(=O)([O-])OC[C@@H](O)CO)OC(=O)CCCCCCC/C=C\CCCCCCCC
- H2O (WATER; mnx:WATER), H2O, charge 0, SMILES [H]O[H]

The same reaction in each source database:
- Rhea 41123: 1,2-di-(9Z-octadecenoyl)-sn-glycero-3-phospho-(1'-sn-glycerol) + H2O = 1-(9Z-octadecenoyl)-sn-glycero-3-phospho-(1'-sn-glycerol) + (9Z)-octadecenoate + H(+)
